MNXR201642: reaction in the MetaNetX namespace

Reaction: H(+) (MNXM1) + nicotinamide (MNXM216) + N(2)-(ADP-D-ribosyl)-dGMP (MNXM746813) = dGMP (MNXM736654) + NAD(+) (MNXM8)
Mass and charge balanced.
Compounds:
- H(+) (MNXM1; mnx:PROTON), H, charge 1, SMILES [H+]
- nicotinamide (MNXM216; chebi:17154), C6H6N2O, charge 0, SMILES NC(=O)C1=CC=CN=C1
- N(2)-(ADP-D-ribosyl)-dGMP (MNXM746813; chebi:142718), C25H31N10O20P3, charge -4, SMILES NC1=NC=NC2=C1N=CN2[C@@H]1O[C@H](COP(=O)([O-])OP(=O)([O-])OC[C@H]2OC(NC3=NC4=C(N=CN4[C@H]4C[C@H](O)[C@@H](COP(=O)([O-])[O-])O4)C(=O)N3)[C@H](O)[C@@H]2O)[C@@H](O)[C@H]1O
- dGMP (MNXM736654; chebi:57673), C10H12N5O7P, charge -2, SMILES NC1=NC2=C(N=CN2[C@H]2C[C@H](O)[C@@H](COP(=O)([O-])[O-])O2)C(=O)N1
- NAD(+) (MNXM8; chebi:57540), C21H26N7O14P2, charge -1, SMILES NC(=O)C1=CC=C[N+]([C@@H]2O[C@H](COP(=O)([O-])OP(=O)([O-])OC[C@H]3O[C@@H](N4C=NC5=C4N=CN=C5N)[C@H](O)[C@@H]3O)[C@@H](O)[C@H]2O)=C1

The same reaction in each source database:
- Rhea 71891: dGMP + NAD(+) = N(2)-(ADP-D-ribosyl)-dGMP + nicotinamide + H(+)
